# C1c-C2b:N1a-*:C1c+C6a-C2c+C6a; C1c-C2c:*-*:C1a+C1c+C6a-C1a+C2b+C6a
KEGG reaction class RC00979 (atom-type changes at the reaction centre, the different atoms and the matched atoms)

Substrate-product pairs
- Mesaconate / L-threo-3-Methylaspartate

Reactions
- L-threo-3-Methylaspartate <=> Mesaconate + Ammonia (R03696)
